Causal activity model. Organism: Danio rerio.

1. activity of dhx15 [mutant phenotype: PMID 34077586]
   is causally upstream of or within definitive hemopoiesis [mutant phenotype: PMID 34077586]

Gene products: dhx15

Model: definitive hemopoiesis enabled by dhx15 Drer